Candidate Homo sapiens genes, from OCR of the figure and alias matching: ITGB1, MTOR, NLRP3
Candidate Mus musculus genes, from OCR of the figure and alias matching: Itgb1, Mtor, Il1, Nlrp3

Caption: Schematic presentation of the decorin/ITGB1/Akt pathway
Paper: Decorin Deficiency Promotes D‐Galactose–Induced Skeletal Muscle Atrophy and Fibrosis by Regulating ITGB1/Akt/mTOR Signalling Pathway. Xiaoqin Luo, et al. J Cachexia Sarcopenia Muscle. 2025 Dec;16(6). PMC12680447, F8
Pathway figure: Decorin Deficiency Promotes D‐Galactose–Induced Skeletal Muscle Atrophy and Fibrosis by Regulating ITGB1/Akt/mTOR Signalling Pathway
